MNXR151585: alcohol:NAD+ oxidoreductase

Reaction: NADH (MNXM10) + Ketone (MNXM736420) = Alcohol (MNXM730847) + NAD(+) (MNXM8)
Not balanced or not checked.
Compounds:
- NADH (MNXM10; chebi:57945), C21H27N7O14P2, charge -2, SMILES NC(=O)C1=CN([C@@H]2O[C@H](COP(=O)([O-])OP(=O)([O-])OC[C@H]3O[C@@H](N4C=NC5=C4N=CN=C5N)[C@H](O)[C@@H]3O)[C@@H](O)[C@H]2O)C=CC1
- Ketone (MNXM736420; seedM:cpd11733), CO*2, charge 0, SMILES [*]C([*])=O
- Alcohol (MNXM730847; seedM:cpd00057), HO*, charge 0, SMILES [*]O[H]
- NAD(+) (MNXM8; chebi:57540), C21H26N7O14P2, charge -1, SMILES NC(=O)C1=CC=C[N+]([C@@H]2O[C@H](COP(=O)([O-])OP(=O)([O-])OC[C@H]3O[C@@H](N4C=NC5=C4N=CN=C5N)[C@H](O)[C@@H]3O)[C@@H](O)[C@H]2O)=C1
EC numbers: 1.1.1.1 (alcohol dehydrogenase)

The same reaction in each source database:
- ModelSEED rxn07237 (alcohol:NAD+ oxidoreductase; R07327): NAD + Alcohol = NADH + H+ + Ketone
